Curated chemical-gene interactions, Comparative Toxicogenomics Database
Organism: Rattus norvegicus

Interactions in context:
- ALB protein binds to and results in increased stability of the compound (PMID 24802129)

Compound: 1-sulfooxymethylpyrene (MeSH C102088)
